Text mining of the figure suggests these Homo sapiens genes: APC, ESR1, CDK4, RAN, KEAP1, ATR, ATM, NDUFA13, ESR2, CDK6, NCOA3, E2F4, CARM1, CDC25A, SKP2

Caption: Cell cycle-related networks correlated with the 26S proteasome delta subunit, non-ATPase 7 (PSMD7) family gene in breast cancer (BRCA). MetaCore pathway analysis of biological processes revealed that pathways related to "Cell cycle_ESR1 regulation of G1S transition" were significantly associated with BRCA development.
Paper: Prognostic and immune infiltration signatures of proteasome 26S subunit, non-ATPase (PSMD) family genes in breast cancer patients. Do Thi Minh Xuan, et al. Aging (Albany NY). 2021 Nov 30;13(22):24882-24913. PMC8660617, F12
Pathway figure: Prognostic and immune infiltration signatures of proteasome 26S subunit, non-ATPase (PSMD) family genes in breast cancer patients
